MNXR153590: formylmethanofuran dehydrogenase (b)

Reaction: CO2 (MNXM13) + methanofuran b (MNXM726270) + 2 Ferredoxin (reduced) 2[4Fe-4S] (MNXM96998) = formyl-methanofuran b (MNXM7361) + 2 Ferredoxin (oxidized) 2[4Fe-4S] (MNXM96997) + H2O (WATER)
Not balanced or not checked.
Compounds:
- CO2 (MNXM13; chebi:16526), CO2, charge 0, SMILES O=C=O
- methanofuran b (MNXM726270; metacycM:CPD-7628), C29H38N5O11, charge -1, SMILES [NH3+]CC1=CC(COC2=CC=C(CCNC(=O)CC[C@H](NC(=O)CC[C@H](NC(=O)CC[C@H]([NH3+])C(=O)[O-])C(=O)[O-])C(=O)[O-])C=C2)=CO1
- Ferredoxin (reduced) 2[4Fe-4S] (MNXM96998; biggM:fdred)
- formyl-methanofuran b (MNXM7361; metacycM:CPD-17232), C30H37N5O12, charge -2, SMILES [NH3+][C@@H](CCC(=O)N[C@@H](CCC(=O)N[C@@H](CCC(=O)NCCC1=CC=C(OCC2=COC(CNC=O)=C2)C=C1)C(=O)[O-])C(=O)[O-])C(=O)[O-]
- Ferredoxin (oxidized) 2[4Fe-4S] (MNXM96997; biggM:fdox)
- H2O (WATER; mnx:WATER), H2O, charge 0, SMILES [H]O[H]

The same reaction in each source database:
- ModelSEED rxn10521 (formylmethanofuran dehydrogenase (b); FMFD(b)): CO2 + H+ + 2 ferredoxin (reduced) 2[4Fe-4S] + methanofuran b = H2O + 2 ferredoxin (oxidized) 2[4Fe-4S] + formylmethanofuran b
